Candidate Homo sapiens genes, from OCR of the figure and alias matching: KLF14, SP1, SIN3A

Caption: Model of KLF14-mediated TGFβRII silencing. Activation of the TGFβRII would occur via TGFβ1 ligand initiating an up-regulation of the TGFβRII promoter by Sp1. In our model, activation of the TGFβ pathway also causes an induction of KLF14 expression (A), which would, in turn, bind to the TGFβRII promoter through its GC-rich sites (B), competing away Sp1 (C), recruiting the Sin3a/HDAC complex (D), and remodeling chromatin from a transcriptionally “active,” acetylated state to an “inactive” state with silencing methyl marks (E). Thus, KLF14 mediates a negative feedback loop to down-regulate the type II TGFβ receptor upon TGFβ stimulation.
Paper: Silencing of the Transforming Growth Factor-β (TGFβ) Receptor  II by Krüppel-like Factor 14 Underscores the Importance of a Negative  Feedback Mechanism in TGFβ  Signaling. Mark J. Truty, et al. J Biol Chem. 2009 Mar 6;284(10):6291-6300. PMC2649086, F7
Pathway figure: KLF14-mediated TGFBRII silencing
